O,O-diethyl O-3,5,6-trichloro-2-pyridyl phosphate
organism not stated, Comparative Toxicogenomics Database, MeSH C009618

O,O-diethyl O-3,5,6-trichloro-2-pyridyl phosphate results in decreased activity of protein:
- ACHE (PMID 17018647)
- BCHE (PMID 20211614)
